heme b biosynthesis II (oxygen-independent)

Organism: Escherichia coli K-12 MG1655
Source: EcoCyc 27.1

Steps:
1. 4 H+ + uroporphyrinogen-III => 4 CO2 + coproporphyrinogen III (EC 4.1.1.37; UROGENDECARBOX-RXN)
   enzyme: uroporphyrinogen decarboxylase, encoded by hemE (b3997); evidence: experimental, PMID 1104578
2. 2 S-adenosyl-L-methionine + coproporphyrinogen III => protoporphyrinogen IX + 2 CO2 + 2 L-methionine + 2 5'-deoxyadenosine (EC 1.3.98.3; HEMN-RXN)
   enzyme: coproporphyrinogen III dehydrogenase, encoded by hemN (b3867); cofactors: [4Fe-4S] iron-sulfur cluster; evidence: experimental, PMID 12114526, 15967800. Note: In an in vitro system, SAM, NADH and protein components of a cell-free cytoplasmic extract are required for full activity; addition of ATP, L-methionine and Mg2+ can partially subsititute for SAM [PMID 12114526].
3. 3 menaquinone + protoporphyrinogen IX [in] => 3 menaquinol + protoporphyrin IX [in] (EC 1.3.5.3; RXN0-6259; location: inner membrane (sensu Gram-negative Bacteria))
   enzyme: protoporphyrinogen dehydrogenase, encoded by hemG (b3850); cofactors: FMN; Km protoporphyrinogen IX 17.3 µM, menadione 3.76 µM, protoporphyrinogen IX 7 µM; kcat menadione 0.281167 /s, protoporphyrinogen IX 0.292 /s; evidence: experimental, PMID 7916647, 788792, 365243, 19583219. Note: With fumarate as the final electron acceptor, the reaction is dependent on menaquinone as the electron carrier and is independent of cytochromes [PMID 365243].  The enzymatic activity is specific for protoporphyrinogen IX [PMID 19583219].
4. protoporphyrin IX + Fe2+ <=> ferroheme b + 2 H+ (EC 4.98.1.1; PROTOHEMEFERROCHELAT-RXN; location: periplasmic space (sensu Gram-negative Bacteria), cytosol)
   enzyme: deferrochelatase, encoded by yfeX (b2431); evidence: experimental, PMID 19564607. Note: The Kd for hemin is 3.9 nM, and the Kd for protoporphyrin IX is 4.8 nM [PMID 19564607].
   enzyme: deferrochelatase, encoded by efeB (b1019); evidence: experimental, PMID 19564607
   enzyme: ferrochelatase, encoded by hemH (b0475); evidence: experimental, PMID 4568262, 8458858, 8056770

Genes (6): hemE, hemN, hemG, yfeX, efeB, hemH

Identifier: HEMESYN2-PWY
Pathway class: Heme b Biosynthesis
Part of: superpathway of heme b biosynthesis from uroporphyrinogen-III
Linked pathways: ferroheme b -> ferroheme b + (2E,6E)-farnesyl diphosphate + H2O => ferroheme o + diphosphate -> heme b + hydrogen peroxide => heme d; uroporphyrinogen-III -> tetrapyrrole biosynthesis I (from glutamate)
Evidence: experimental

Summary:
General Background

In prokaryotes and eukaryotes, heme (protoheme IX, protoheme, heme b) is an iron-containing prosthetic group found in many essential proteins including cytochromes and heme-containing globins. In addition to its role in oxidative metabolism, heme also functions as a regulatory molecule in transcription, translation, protein targeting, protein stability, and cellular differentiation. Heme is a porphyrin member of the cyclic tetrapyrroles. Even though it is biosynthesized as protoheme IX, different derivatives of protoheme IX can be formed that differ in modifications to the porphyrin ring, including the way it is bound to the protein, such as heme o, heme a, heme c, and heme d.

In various organisms, important branch points within the heme biosynthetic pathway lead to the biosynthesis of other important compounds such as vitamin B12 (cobalamin) (see MetaCyc pathway adenosylcobalamin biosynthesis II (aerobic)), coenzyme F430 (see MetaCyc pathway factor 430 biosynthesis), siroheme (see EcoCyc pathway siroheme biosynthesis), heme D (see EcoCyc reaction heme b + hydrogen peroxide => heme d), and bacteriochlorophyll (see MetaCyc pathway 3,8-divinyl-chlorophyllide a biosynthesis I (aerobic, light-dependent)).

In Escherichia coli, heme biosynthesis begins with L-glutamate and proceeds through 5-amino-levulinate (the universal tetrapyrrole precursor) to uroporphyrinogen III as shown in the tetrapyrrole biosynthesis I (from glutamate) pathway. Uroporphyrinogen III is converted to protoheme IX in the pathway shown here. Subsequent reactions that produce heme o and heme d are shown in the reaction links. In E. coli hemes c, d, and o function as the prosthetic groups for c-type cytochromes, cytochrome bd, and cytochrome bo, respectively. The c-type cytochromes are synthesized only anaerobically in the presence of nitrogenous electron acceptors. Cytochrome bd, and cytochrome bo are O2-reducing terminal oxidase complexes.

Although regulation of heme biosynthesis is not well studied in E. coli, evidence suggests that the cellular level of free protoheme IX controls the rate of heme synthesis at the level of formation of glutamate-1-semialdehyde by glutamyl-tRNA reductase (HemA) (see EcoCyc pathway tetrapyrrole biosynthesis I (from glutamate)).

Review: Beale, S.I. (2007) "Biosynthesis of Hemes" EcoSal 3.6.3.11 

Reviews: [PMID 13680202, 12177321, 16093570, 19721088, 20506125]

About This Pathway

The pathway shown here from uroporphyrinogen III to protoheme IX is a segment of the overall heme biosynthetic pathway. The pathway links at the beginning and end of this pathway show the preceding and succeeding steps. The main difference between this protoheme biosynthetic pathway and the pathway shown in heme b biosynthesis V (aerobic) is the presence of the enzyme coproporphyrinogen III dehydrogenase (EC 1.3.99.22), which can catalyze the transition from coproporphyrinogen III to protoporphyrinogen IX without the need for molecular oxygen. This enzyme is found in many bacteria, but has not been verified to be present in archaea or eukaryotes.

In this pathway, the four acetate groups of uroporphyrinogen III are sequentially decarboxylated and the methyl groups from these four acetates remain in coproporphyrinogen III. Two propionate groups at positions 3 and 8 of coproporphyrinogen III are decarboxylated to vinyl groups. In the facultatively aerobic E. coli and Salmonella enterica subsp. enterica serovar Typhimurium, the O2-independent enzyme coproporphyrinogen dehydrogenase (HemN) can function under anaerobic conditions. HemN contains an O2-sensitive iron-sulfur cluster [PMID 14633981]. Under aerobic conditions, the O2-requiring HemF produces protoporphyrinogen IX [PMID 12975365] (see pathway heme b biosynthesis V (aerobic)).

In the next step, six electrons are removed from protoporphyrinogen IX by a membrane-associated oxidase (HemG) forming protoporphyrin IX. In E. coli under anaerobic conditions, this oxidation is coupled to the reduction of nitrate or fumarate. Under aerobic conditions, this enzyme uses O2 as electron acceptor [PMID 20484676, 365243] (see pathway heme b biosynthesis V (aerobic)). The final step forming heme (protoheme IX) is catalyzes by ferrochelatase, which inserts Fe2+ into protoporphyrin IX. 

Review: Beale, S.I. (2007) "Biosynthesis of Hemes" EcoSal 3.6.3.11
